Mutation-caused aberrant PSEN1 to IRE1a-XBP1 signaling pathway
KEGG network element N01012, Homo sapiens
Type: Variant

## Definition
PSEN1* -| ERN1 -> XBP1

## Steps
(1) PSEN1* inhibits ERN1.
(2) ERN1 activates XBP1.

## Variants
5663v1 (PSEN1*)  PSEN1 mutation

## Genes
PSEN1; presenilin 1 (GeneID 5663)
ERN1; endoplasmic reticulum to nucleus signaling 1 (GeneID 2081)
XBP1; X-box binding protein 1 (GeneID 7494)

## Network maps
Unfolded protein response (nt06534)
Alzheimer disease (nt06460)
Pathways of neurodegeneration (nt06466)

## Pathways
Alzheimer disease (hsa05010)

## Diseases
Alzheimer disease (H00056)

## References
Mahdi AA et al. Role of Endoplasmic Reticulum Stress and Unfolded Protein Responses in Health and Diseases. Indian J Clin Biochem 31:127-37 (2016) doi:10.1007/s12291-015-0502-4
Katayama T et al. Disturbed activation of endoplasmic reticulum stress transducers by familial Alzheimer's disease-linked presenilin-1 mutations. J Biol Chem 276:43446-54 (2001) doi:10.1074/jbc.M104096200
Xiang C et al. The role of endoplasmic reticulum stress in neurodegenerative disease. Apoptosis 22:1-26 (2017) doi:10.1007/s10495-016-1296-4
Sprenkle NT et al. Endoplasmic reticulum stress and inflammation in the central nervous system. Mol Neurodegener 12:42 (2017) doi:10.1186/s13024-017-0183-y
